Possible Homo sapiens genes, matched automatically to the figure's text: PTEN, TSC2, TSC1, RHEB

Caption: PI3K/Akt signaling pathway and target of food-medicine plants active components
Paper: The Therapeutic Effects of Active Components from Food-Medicine Plants on Liver Fibrosis. Caiyun Sun, et al. J Inflamm Res. 2026;19(NA). PMC12998673, F2
Pathway figure: Therapeutic Effects of Active Components from Food-Medicine Plants on Liver Fibrosis
